Text mining of the figure suggests these Homo sapiens genes: CTNNB1, BCL2, BAX, FAS

Caption: Schematic representation of the suppressive role of DPSC-CM on CRC cells. DPSC-CM induced apoptosis through an increase of pJNK/JNK and a decrease of pERK/ERK pathways. DPSC-CM increased cytochrome C in the intrinsic pathway, cleaved caspase 8 in the extrinsic pathway and cleaved caspase 3 in the apoptosis signaling pathway. It had no effect on β-catenin in the WNT pathway in CRC cells
Paper: Suppressive effects of dental pulp stem cells and its conditioned medium on development and migration of colorectal cancer cells through MAPKinase pathways. Elham Nikkhah, et al. Iran J Basic Med Sci. 2021 Sep;24(9):1292-1300. PMC8751739, F8
Pathway figure: Suppressive effects of dental pulp stem cells and its conditioned medium on development and migration of colorectal cancer cells through MAPKinase pathways
